MNXR164595: 3beta-hydroxysteroid-4beta-carboxylate 3-dehydrogenase (decarboxylating)

Reaction: 3-dehydro-4alpha-methylzymosterol (MNXM1371246) + CO2 (MNXM13) + NAD(P)H (MNXM162231) = NAD(P) (MNXM137) + 4beta-carboxy-4alpha-methyl-5alpha-cholesta-8,24-dien-3beta-ol (MNXM747277)
Not balanced or not checked.
Compounds:
- 3-dehydro-4alpha-methylzymosterol (MNXM1371246; chebi:136486), C28H44O, charge 0, SMILES CC(C)=CCC[C@@H](C)[C@H]1CC[C@H]2C3=C(CC[C@]12C)[C@@]1(C)CCC(=O)[C@@H](C)[C@@H]1CC3
- CO2 (MNXM13; chebi:16526), CO2, charge 0, SMILES O=C=O
- NAD(P)H (MNXM162231; metacycM:NADH-P-OR-NOP), C21H26N7O14P2*, charge -2, SMILES [*]O[C@@H]1[C@H](O)[C@@H](COP(=O)([O-])OP(=O)([O-])OC[C@H]2O[C@@H](N3C=CCC(C(N)=O)=C3)[C@H](O)[C@@H]2O)O[C@H]1N1C=NC2=C1N=CN=C2N
- NAD(P) (MNXM137; metacycM:NAD-P-OR-NOP), C21H25N7O14P2*, charge -1, SMILES [*]O[C@@H]1[C@H](O)[C@@H](COP(=O)([O-])OP(=O)([O-])OC[C@H]2O[C@@H]([N+]3=CC=CC(C(N)=O)=C3)[C@H](O)[C@@H]2O)O[C@H]1N1C=NC2=C(N)N=CN=C21
- 4beta-carboxy-4alpha-methyl-5alpha-cholesta-8,24-dien-3beta-ol (MNXM747277; chebi:143574), C29H45O3, charge -1, SMILES CC(C)=CCC[C@@H](C)[C@H]1CC[C@H]2C3=C(CC[C@]12C)[C@@]1(C)CC[C@H](O)[C@](C)(C(=O)[O-])[C@@H]1CC3
EC numbers: 1.1.1.417 (3beta-hydroxysteroid-4beta-carboxylate 3-dehydrogenase (decarboxylating))

The same reaction in each source database:
- MetaCyc RXN-20116: 4beta-carboxy-4alpha-methyl-5alpha-cholesta-8,24-dien-3beta-ol + NAD(P)+ => 3-dehydro-4-methylzymosterol + NAD(P)H + CO2
